Pathway: GMP biosynthesis
Organism: Agathobacter rectalis (strain ATCC 33656 / DSM 3377 / JCM 17463 / KCTC 5835 / VPI 0990) (Eubacterium rectale)

Class: Purine metabolism

Sub-pathway: GMP from XMP (L-Gln route)
Step 1 of 1: GMP synthase [glutamine-hydrolyzing], gene guaA (EUBREC_0620), UniProt C4ZCQ4, EC 6.3.5.2
  XMP + L-glutamine + ATP + H2O = GMP + L-glutamate + AMP + diphosphate + 2 H(+) [RHEA:11680]
  Function: Catalyzes the synthesis of GMP from XMP.
  Evidence for the pathway: by sequence model
